TRAV29DV5: pathway-derived functional interactions
Reactome functional interaction network. Organism: Homo sapiens.

- TRAV29DV5 acts on [catalysis, same complex, shared input] ZAP70.
- TRAV29DV5 acts on [catalysis] GRAP2, LAT, LCP2, PLCG1, PRKCQ.
- TRAV29DV5 acts on and is acted on by [catalysis, same complex, shared input] CD247, CD3D, CD3E, CD3G, CD4, HLA-DPA1, HLA-DPB1, HLA-DQA1, HLA-DQA2, HLA-DQB1, HLA-DQB2, HLA-DRA, HLA-DRB1, HLA-DRB3, HLA-DRB4, HLA-DRB5, LCK, TRBC1, TRBV12-3, TRBV7-9.
- TRAV29DV5 acts on and is acted on by [catalysis, shared input] TRAC, TRAV19, TRAV8-4.
- TRAV29DV5 is acted on by [catalysis] CD274, CSK, PAG1, PDCD1, PDCD1LG2, PTPN11, PTPN22, PTPN6.
- TRAV29DV5 is functionally linked, without direction, to [catalysis, inhibition] PTPRC, PTPRJ.
- TRAV29DV5 is functionally linked, without direction, to [same complex, shared input] B2M, CD1A, CD1B, CD1C, CD1D, HLA-A, HLA-B, HLA-C, HLA-E, HLA-F, HLA-G, HLA-H.
- TRAV29DV5 is functionally linked, without direction, to [same complex] CD8A, CD8B.
- TRAV29DV5 is inhibited by (-) [inhibition] CD101.